Pathway figure: Glucose and xylose metabolic pathways along with key genes and enzymes involved
Paper: Minimize the Xylitol Production in Saccharomyces cerevisiae by Balancing the Xylose Redox Metabolic Pathway. Yixuan Zhu, et al. Front Bioeng Biotechnol. 2021;9:639595. PMC7953151, F3

Caption: Glucose and xylose metabolic pathways along with key genes and enzymes involved. Abbreviations of related genes: TAL1, Transaldolase; TKL1, Transketolase; RPE1, Ribulose 5-phosphate epimerase; RKI1, Ribose 5-phosphate isomerase; PYK1, Pyruvate kinase; G-6-P, Glucose-6-phosphate; DHAP, Dihydroxyacetone phosphate; Ga-3P, 3-phosphoglyceraldehyde; PEP, Phosphoenolpyruvate; and PYR, Pyruvate.
